# INHBE
Organism: Homo sapiens
Protein name: Inhibin beta E chain

Ligands in cell-cell communication lists:
- FST (Follistatin): listed by OmniPath ligrecextra; inhibition; PMID 12242034